cardiolipin biosynthesis II

Organism: Arabidopsis thaliana
Source: AraCyc 15.0

Steps:
1. a CDP-diacylglycerol + sn-glycerol 3-phosphate => CMP + 1-(3-sn-phosphatidyl)-sn-glycerol 3-phosphate + H+ (EC 2.7.8.5; PHOSPHAGLYPSYN-RXN)
   enzyme: phosphatidylglycerolphosphate synthase, encoded by pgps2 (AT3G55030.1); cofactors: Mn2+; activated by Triton X-100; inhibited by Ca2+; Km sn-glycerol 3-phosphate 62 µM, a CDP-diacylglycerol 17 µM; evidence: experimental, PMID 11741606
   enzyme: CDP-diacylglycerol glycerol-3-phosphate 3-phosphatidyltransferase, encoded by pgps1 (AT2G39290.1); activated by Triton X-100; inhibited by Ca2+; located in chloroplast, mitochondrion; evidence: experimental, PMID 11741606
2. 1-(3-sn-phosphatidyl)-sn-glycerol 3-phosphate + H2O => an L-1-phosphatidyl-sn-glycerol + phosphate (EC 3.1.3.27; PGPPHOSPHA-RXN)
   enzyme: phosphatidylglycerophosphatase, encoded by AT2G35680.1, AT5G56610.1, AT3G58830.2; evidence: computational
3. a CDP-diacylglycerol + an L-1-phosphatidyl-sn-glycerol => a cardiolipin + CMP + H+ (EC 2.7.8.41; RXN-8141)
   enzyme: cardiolipin synthase, encoded by AT4G04870.1; cofactors: Mn2+; inhibited by Triton X-100; Km an L-1-phosphatidyl-sn-glycerol 150 µM, a CDP-diacylglycerol 1.4 µM; evidence: experimental, PMID 15811335. Note: The Arabidopsis cardiolipin synthase has an alkaline pH optimum. It has an absolute requirement of divalent cation. The Km for substrate CDP-DAG is distinctively lower than that for substrate phosphatidylglycerol (PG). All these are typical properties of the mitochondrial cardiolipin synthase from eukaryotes.   The Arabidopsis enzyme is less active with PG species carrying one or two palmitoyl groups than with the dioleoyl species of PG. When dioleoyl species of PG and CDP-DAG were used as substrates, the Kms for PG and CDP-DAG were 150 uM and 1.4 uM, respectively.

Genes (6): PGPS2, PGP1, AT2G35680, AT5G56610, AT3G58830, CLS

Identifier: PWY-5269
Pathway class: Cardiolipin Biosynthesis
Evidence: experimental
References: PMID 15811335, 12232283, 12609031, 11741606

Summary:
Cardiolipin is an anionic membrane phospholipid. It is present in the plasma membrane of bacteria, whilst, is a marker lipid of mitochondrial membrane in eukaryotes. Along with phosphatidylglycerol, the anionic lipids are important for the biogenesis and function of the mitochondrial membrane. 

The difference of cardiolipin biosynthesis between bacteria and eukaryotes lies in the last step. Whereas in bacteria, two molecules of phosphatidylglycerol are condensed to form cardiolipin, in eukaryotes, cardiolipin is formed from one molecule of CDP-diacylglycerol and one molecule of phosphatidylglycerol. In all eukaryotes, cardiolipin biosynthesis occurs in the inner mitochondrial membrane[PMID 15811335]. In mung bean mitochondria, the phosphatidylglycerolphosphate (PGP) phosphatase activity is much higher than the PGP synthase activity, results in a quick turn over of phosphatidylglycerolphosphate to phosphatidylglycerol[PMID 12232283]. In fact, phosphatidylglycerolphosphate is not detected in mitochondrial membranes of mung beans. It is noteworthy that, in addition to be synthesized in mitochondria, phosphatidylglycerol may also be imported from ER to serve as the cardiolipin precursor pool[PMID 12609031]. PGP synthase catalyzes the rate-limiting step of cardiolipin biosynthesis.
